tRNAPhe-Containing-4-demethylwyosine-37 (cpd36521) in ModelSEED biochemistry

formula C13H13N5O11P2R2, charge -2; SMILES *OP(=O)([O-])OC[C@H]1O[C@@H](n2cnc3c(=O)n4cc(C)[nH]c4nc32)[C@H](O)[C@@H]1OP(=O)([O-])O*

Synonyms: 4-demethylwyosine37 in tRNAPhe; imG-1437 in tRNAPhe

MetaCyc tRNAPhe-Containing-4-demethylwyosine-37

Formed in:
- S-Adenosyl-L-methionine + Pyruvate + tRNA containing N1-methylguanine <=> H2O + CO2 + L-Methionine + 5'-Deoxyadenosine + tRNAPhe-Containing-4-demethylwyosine-37 (rxn44895, EC 4.1.3.44)
Consumed in:
- S-Adenosyl-L-methionine + tRNAPhe-Containing-4-demethylwyosine-37 <=> H+ + 5-Methylthioadenosine + yW-86 (rxn41369, EC 2.5.1.114)
- S-Adenosyl-L-methionine + tRNAPhe-Containing-4-demethylwyosine-37 <=> S-Adenosyl-homocysteine + H+ + tRNAPhe-Containing-wyosine-37 (rxn45742)
- S-Adenosyl-L-methionine + tRNAPhe-Containing-4-demethylwyosine-37 <=> S-Adenosyl-homocysteine + H+ + tRNAPhe-Containing-isowyosine-37 (rxn46971)